Fgf4
Organism: Mus musculus
Protein name: Fibroblast growth factor 4

Receptors in cell-cell communication lists:
Fgfr1 (Fibroblast growth factor receptor 1): listed by Baccin 2020, Cain 2020, CellChatDB v2, CellTalkDB, ConnectomeDB2025, Ding 2016, LIANA mouse consensus, NicheNet v1, OmniPath ligrecextra, Skelly 2018; FGF signalling; secreted signaling; inferred from the human pair; GrowthFactor; secreted ligand; curators' verdict: not expressed; PMID 4393358, 23403721, 11486033, 16597617, 10748122, 14613973, 25772309
Fgfr3 (Fibroblast growth factor receptor 3): listed by Baccin 2020, Cain 2020, CellChatDB v2, CellTalkDB, ConnectomeDB2025, Ding 2016, LIANA mouse consensus, NicheNet v1, Skelly 2018, Yuzwa 2016; FGF signalling; secreted signaling; inferred from the human pair; GrowthFactor; secreted ligand; curators' verdict: not expressed; PMID 4393358, 16597617, 23403721, 11486033
Fgfr2 (Fibroblast growth factor receptor 2): listed by Baccin 2020, Cain 2020, CellChatDB v2, CellTalkDB, ConnectomeDB2025, Ding 2016, LIANA mouse consensus, NicheNet v1, Skelly 2018; FGF signalling; secreted signaling; inferred from the human pair; GrowthFactor; secreted ligand; curators' verdict: not expressed; PMID 4393358, 16597617, 23403721, 11486033
Fgfr4 (Fibroblast growth factor receptor 4): listed by Baccin 2020, Cain 2020, CellChatDB v2, CellTalkDB, ConnectomeDB2025, LIANA mouse consensus, NicheNet v1, Skelly 2018, Yuzwa 2016; FGF signalling; secreted signaling; inferred from the human pair; GrowthFactor; secreted ligand; curators' verdict: not expressed; PMID 4393358, 1385111, 8663044
Nrp1 (Neuropilin-1): listed by Baccin 2020, Cain 2020, CellTalkDB, ConnectomeDB2025, LIANA mouse consensus, NicheNet v1, OmniPath ligrecextra, Skelly 2018, Yuzwa 2016; inferred from the human pair; predicted; GrowthFactor; secreted ligand; curators' verdict: not expressed; PMID 22948112, 15695515, 16597617
Fgfrl1 (Fibroblast growth factor receptor-like 1): listed by ConnectomeDB2025, LIANA mouse consensus, NicheNet v1; inferred from the human pair; predicted; PMID 19920134
A0A0J9YUX1: listed by OmniPath ligrecextra; PMID 11486033, 8663044, 25772309, 16597617, 9045692
A0A0R4IZY3: listed by OmniPath ligrecextra; stimulation; PMID 11486033, 8663044, 25772309, 1385111, 16597617
E9QK53: listed by OmniPath ligrecextra; stimulation; PMID 11486033, 8663044, 25772309, 23331499, 16597617
Pik3cb (Phosphatidylinositol 4,5-bisphosphate 3-kinase catalytic subunit beta isoform): listed by NicheNet v1; predicted